Organism: Homo sapiens

Components:
1. CLASP2 (CLIP-associating protein 2, UniProt O75122)
2. PPFIA1 (Liprin-alpha-1, UniProt Q13136)
3. KANK1 (KN motif and ankyrin repeat domain-containing protein 1, UniProt Q14678)
4. CLASP1 (CLIP-associating protein 1, UniProt Q7Z460)
5. KIF21A (Kinesin-like protein KIF21A, UniProt Q7Z4S6)
6. PHLDB2 (Pleckstrin homology-like domain family B member 2, UniProt Q86SQ0)
7. PPFIBP1 (Liprin-beta-1, UniProt Q86W92)
8. ERC1 (ELKS/Rab6-interacting/CAST family member 1, UniProt Q8IUD2)

Disease: Fibrosis of extraocular muscles, congenital, 1 [(CFEOM1); MIM:135700]: A congenital ocular motility disorder marked by restrictive ophthalmoplegia affecting extraocular muscles innervated by the oculomotor and/or trochlear nerves. It is clinically characterized by anchoring of the eyes in downward gaze, ptosis, and backward tilt of the head. Patients affected by congenital fibrosis of extraocular muscles type 1 show an absence of the superior division of the oculomotor nerve (cranial nerve III) and corresponding oculomotor subnuclei.
PDB structures: 5YBU
Evidence: biological system reconstruction evidence based on inference from background scientific knowledge used in manual assertion (ECO:0005547)
References: PMID 28491287, PMID 24120883, PMID 29183992, PMID 27410476

Complex: Cortical microtubule stabilization complex, KANK1 variant
Complex Portal accession: CPX-26690
Also called: CMSC complex

Tethers microtubule plus ends to the cell cortex, linking microtubule dynamics with cell adhesion and polarity. By anchoring microtubules at sites of exocytosis, cell migration, and neuronal morphogenesis, the complex ensures proper cytoskeletal organization and spatial coordination of cellular processes. Complex also clusters strongly around focal adhesions at the leading cell edge and promote their disassembly. Disruption of complex components KANK1, PPFIBP1, or KIF21A leads to defects in microtubule organization, focal adhesion turnover, and cell motility. Moreover, pathogenic mutations, such as those in KIF21A associated with congenital fibrosis of the extraocular muscles (CFEOM), disturb this regulatory interface, underscoring the complex’s essential role in coordinating cytoskeletal dynamics with cellular function.

Properties: KANK1 acts as a bridge between Talin at focal adhesions and the cortical microtubule stabilization complex. Within this assembly, the SAM-domain containing proteins PPFIBP1 and PPFIA1 form a scaffold that connects KANK1 and the coiled-coil adaptor ERC1. ERC1, in turn, helps organize cortical clusters of PHLDB2, which recruits CLASP1 and CLASP2 to the cell periphery, enabling microtubule plus-end anchoring at the cortex. KANK1 recruits KIF21A to the CMSCs at focal adhesions rims where it promotes microtubule capture and stability. Complex formation with the predominant adaptor KANK1 (this complex) or its paralogue KANK2 (Q63ZY3) is cell type-dependent: KANK1 supports general microtubule capture at adhesions, whereas KANK2 specializes CMSC function in podocytes and other specialized cells..

Gene Ontology: microtubule associated complex (GO:0005875); cell cortex (GO:0005938); plus-end-directed microtubule motor activity (GO:0008574); establishment or maintenance of cell polarity (GO:0007163)